Pathway figure: Amyloid B in the pathological mechanism of GNE myopathy
Paper: The role of amyloid β in the pathological mechanism of GNE myopathy. Tongtong Zhang, et al. Neurol Sci. 2022;43(11):6309-6321. PMC9616754, F1
Possible Homo sapiens genes, matched automatically to the figure's text: VCP, XBP1, ATF4, APP, GNE, ULK1, IGF1R, PTEN, BAX

Caption: Molecular events present in GNE myopathy. Abnormal GM3 and GD3 lead to Aβ synthesis disorder in the Golgi apparatus and endoplasmic reticulum of GNE. At the same time, hyposialylated NEP cannot clear Aβ. Aβ deposition generates ER stress in GNE-mutant cells, which further triggers survival or apoptotic signaling mediated by IRE1-α or PERK, respectively. Molecular chaperones, ERAD, and UPS are all involved in the clearance of misfolded proteins. In the case of Aβ deposition, the autophagy-lysosome pathway is activated immediately to correct or degrade Aβ. Many molecules related to apoptosis in GNE myopathy, such as caspase 3, caspase 9, and IGF-1R, control cell survival and apoptosis by regulating the balance between AKT and ERK
